C030006K11Rik (MGI:MGI:1925941)
GO-CAM causal activity model. Organism: Mus musculus.

Annotated activities:
- C030006K11Rik has no recorded biological process [no data found: GO_REF:0000015]
- C030006K11Rik has no recorded molecular function [no data found: GO_REF:0000015]
Other statements:
- C030006K11Rik (located in mitochondrion) [high throughput direct assay: PMID 18614015]